Reaction: NADH (MNXM10) + H(+) (MNXM1) + 11-dehydrocorticosterone (MNXM733370) = corticosterone (MNXM730568) + NAD(+) (MNXM8)
Mass and charge balanced.
Compounds:
- NADH (MNXM10; chebi:57945), C21H27N7O14P2, charge -2, SMILES NC(=O)C1=CN([C@@H]2O[C@H](COP(=O)([O-])OP(=O)([O-])OC[C@H]3O[C@@H](N4C=NC5=C4N=CN=C5N)[C@H](O)[C@@H]3O)[C@@H](O)[C@H]2O)C=CC1
- H(+) (MNXM1; mnx:PROTON), H, charge 1, SMILES [H+]
- 11-dehydrocorticosterone (MNXM733370; chebi:78600), C21H28O4, charge 0, SMILES C[C@]12CC(=O)[C@H]3[C@@H](CCC4=CC(=O)CC[C@@]43C)[C@@H]1CC[C@@H]2C(=O)CO
- corticosterone (MNXM730568; chebi:16827), C21H30O4, charge 0, SMILES C[C@]12C[C@H](O)[C@H]3[C@@H](CCC4=CC(=O)CC[C@@]43C)[C@@H]1CC[C@@H]2C(=O)CO
- NAD(+) (MNXM8; chebi:57540), C21H26N7O14P2, charge -1, SMILES NC(=O)C1=CC=C[N+]([C@@H]2O[C@H](COP(=O)([O-])OP(=O)([O-])OC[C@H]3O[C@@H](N4C=NC5=C4N=CN=C5N)[C@H](O)[C@@H]3O)[C@@H](O)[C@H]2O)=C1

The same reaction in each source database:
- KEGG: Corticosterone + NAD+ <=> 11-Dehydrocorticosterone + NADH + H+
- Rhea: corticosterone + NAD(+) = 11-dehydrocorticosterone + NADH + H(+)
- SABIO-RK: NAD+ + Corticosterone = NADH + H+ + 11-Dehydrocorticosterone
- ModelSEED: NAD + Corticosterone = NADH + H+ + 11-Dehydrocorticosterone

Names: corticosterone:NAD+ 11-oxidoreductase; Corticosterone:NAD+ 11-oxidoreductase; R03847
EC numbers: 1.1.1; 1.1.1.-
Source identifiers: KEGG R03847, Rhea 42204, SABIO-RK 3598, ModelSEED rxn02717
MetaNetX MNXR108472
